An enzyme

## Reaction
acetyl-CoA + heparan sulfate alpha-D-glucosaminide = CoA + heparan sulfate N-acetyl-alpha-D-glucosaminide

## Reactions in KEGG
Acetyl-CoA + Heparan sulfate alpha-D-glucosaminide <=> CoA + Heparan sulfate N-acetyl-alpha-D-glucosaminide (R04466)
Acetyl-CoA + G13037 <=> CoA + G13038 (R07815)

## Substrates
acetyl-CoA; heparan sulfate alpha-D-glucosaminide

## Products
CoA; heparan sulfate N-acetyl-alpha-D-glucosaminide

## Pathways
Glycosaminoglycan degradation (map00531)
Metabolic pathways (map01100)

This enzyme is heparan-alpha-glucosaminide N-acetyltransferase.
EC 2.3.1.78
Class: Transferases > Acyltransferases > Transferring groups other than aminoacyl groups
Systematic name: acetyl-CoA:heparan-alpha-D-glucosaminide N-acetyltransferase
Also called: acetyl-CoA:alpha-glucosaminide N-acetyltransferase

## Comment
Brings about the acetylation of glucosamine groups of heparan sulfate and heparin from which the sulfate has been removed. Also acts on heparin. Not identical with EC 2.3.1.3 glucosamine N-acetyltransferase or EC 2.3.1.4 glucosamine-phosphate N-acetyltransferase.

## Orthologs
heparan-alpha-glucosaminide N-acetyltransferase (HGSNAT, K10532): human HGSNAT; Arabidopsis AT5G27730

## History
EC 2.3.1.78 created 1984

## References
Klein U et al. Sanfilippo syndrome type C: deficiency of acetyl-CoA:alpha-glucosaminide N-acetyltransferase in skin fibroblasts. Proc Natl Acad Sci U S A 75:5185-9 (1978) PMID:33384
Pohlmann R et al. Localisation of acetyl-CoA: alpha-glucosaminide N-acetyltransferase in microsomes and lysosomes of rat liver. Hoppe Seylers Z Physiol Chem 362:1199-207 (1981) PMID:7346380
